Map2k3: innate immunity interactions
Curated in InnateDB. Organism: Mus musculus.

Irak2 interacts with Map2k3 (physical association). coimmunoprecipitation, macrophage, bone marrow, PMID 19224918